Pathway: N-glycan degradation
Organism: Aspergillus nidulans (strain FGSC A4 / ATCC 38163 / CBS 112.46 / NRRL 194 / M139) (Emericella nidulans)

Class: Glycan metabolism

Member: Beta-mannosidase A, gene mndA, UniProt Q5BCI8, EC 3.2.1.25
  Hydrolysis of terminal, non-reducing beta-D-mannose residues in beta-D-mannosides.
  Location: Secreted
  Function: Exoglycosidase that cleaves the single beta-linked mannose residue from the non-reducing end of beta-mannosidic oligosaccharides of various complexity and length. Involved in the degradation of polymeric mannan and galactomannan (By similarity).
Member: Beta-mannosidase B, gene mndB, UniProt Q5B7W2, EC 3.2.1.25
  Hydrolysis of terminal, non-reducing beta-D-mannose residues in beta-D-mannosides.
  Function: Exoglycosidase that cleaves the single beta-linked mannose residue from the non-reducing end of beta-mannosidic oligosaccharides of various complexity and length. Prefers mannobiose over mannotriose and has no activity against polymeric mannan. Is also severely restricted by galactosyl substitutions at the +1 subsite. Releases the terminal mannose residue from mannobiose, mannotriose and galactosyl-mannotriose (GM3), but not from galactosyl-mannobiose (GM2) or di-galactosyl-mannopentaose (G2M5).
